Decrease, intratesticular testosterone levels leads to Nipple retention (NR), increased
Key event relationship 3487, AOP-Wiki
Upstream event: Decrease, intratesticular testosterone levels
Downstream event: Nipple retention (NR), increased

Taxa (evidence): rat (high), mouse (low)
Life stages: Foetal (high)
Sex: Male (high)

Part of:
- Decreased testosterone synthesis leading to increased nipple retention (NR) in male (rodent) offspring (AOP 575)

Description:
This non-adjacent KER describes a fetal decrease in intratesticular testosterone leading to NR in male offspring. In this KER, intratesticular testosterone includes measurements of testosterone in homogenates of testes after in vivo exposure to chemicals, as well as measurements of testosterone production in testes ex vivo from exposed animals.
In male mammals, the testes are the first sex organs to develop. Once formed, they produce testosterone by steroidogenesis. The adrenal glands have been shown to synthesize testosterone, but on a much smaller scale, and the testes are the main site of testosterone production (Naamneh Elzenaty et al., 2022). Testicular testosterone is secreted into the blood to initiate masculinization of the peripheral reproductive tissues. In rats and mice, this includes effects on the developing mammary glands, which develop sexually dimorphic. Testosterone either directly activates the AR in the mammary glands or is converted to the more potent androgen dihydrotestosterone (DHT) (Murashima et al., 2015). Activation of AR by androgens in the mammary glands causes apoptosis of epithelial cells and thus separation of the glands from the overlying epidermis. Consequently, no nipples are formed (Kratochwil, 1986). During low androgen levels, such as in female rodents, nipple development progresses to form up to 10 (mice) and 12 (rats) nipples.
As suppression of nipple development in male rats and mice is dependent on androgens, marked reductions in testicular testosterone production can thus cause nipple retention.
The KER is not directly applicable to humans, as both males and females have two nipples, and there is no known effect of androgens on their development (Schwartz et al., 2021). However, NR is a clear readout of reduced androgen action and fetal masculinization during development, which is relevant to humans (Schwartz et al., 2021). It is included as a mandatory endpoint in several rodent OECD Test Guidelines (OECD, 2025a, 2025b, 2025c) and considered an adverse outcome applicable to the setting of Points of Departure for use in human health risk assessment (OECD, 2013).

Evidence collection:
A systematic approach (Fig. 1,60mdu2onwj_KER3487_Figure_1.png (1347×261)) was used to collect evidence based on the methodology described in (Holmer et al., 2024). The evidence collection for this KER was done concurrently with the evidence collection for KER-3486 ‘decreased circulating testosterone leads to increased nipple retention’, for which the same search string was used.
Search strategy
Search strings were synthesized for PubMed and Web of Science Core Collection based on the review question, ‘Does decreased testosterone during fetal development lead to increased nipple retention in male mammals?’
Search string in PubMed: "testosterone*" AND ("nipple*” OR “areola*”)
Search string in Web of Science: "testosterone*" AND ("nipple*” OR “areola*”)
The searches were performed on 01.10.2024
Title & abstract screening:
Retrieved articles were screened in the online tool RAYYAN https://www.rayyan.ai/. After removal of duplicates, the titles and abstracts of the remaining 218 articles were screened according to pre-defined inclusion and exclusion criteria:
Inclusion criteria:
- In vivo studies in male mammals where fetal testosterone is reduced and nipples/areolas are measured *
- Reviews on nipple/areola retention
- In vitro, ex vivo, and in vivo mechanistic studies on nipple/areola retention
Exclusion criteria:
- Papers not in English
- Abstracts and other non-full text publications
*In cases where this criterion could not be determined by reading the abstract, the study was included for full text review
Full text review, data extraction and reliability evaluation of animal studies:
For the in vivo studies, the full text papers were reviewed using the same exclusion criteria as in the title & abstract screening, and data were extracted from the included papers into an Excel template. In parallel, methodological reliability was assessed using the online tool Science in Risk Assessment and Policy (SciRAP; http://www.scirap.org, see appendix 1, 2p6ci7kafm_KER_3487_Appendix_1.pdf). Based on the SciRAP evaluations, animal studies were assigned a reliability category using the principles outlined in table 1. Studies were divided into different datasets if multiple different chemicals, different exposure windows, or different timepoints of measurement of NR were included.
Moreover, as this KER was made in parallel with several other KERs for other male reproductive endpoints (anogenital distance and hypospadias), five studies retrieved in the searches for these KERs, which also measured NR, but were not detected in the search for this KER were also added, data extracted and evaluated for reliability.
The collected data were then filtered to only include data sets measuring intratesticular testosterone, either in whole testis or production during ex vivo testis culture. Mixture studies were excluded from the final evidence as the chemicals may have many different upstream mechanisms.
The overall strength of the empirical support was assessed according to the principles outlined in the AOP wiki handbook. Only studies in reliability categories 1 (reliable without restriction) and 2 (reliable with restriction) were used for the assessment of overall confidence in the data.
Table 1 Principles for translation SciRAP evaluations into reliability categories.
Reliability Category | Principles for Categorization
1.Reliable without restriction | SciRAP methodological quality Score > 80 and all key criteria1 are “Fulfilled” and there are no deficiencies in the non-key criteria that might affect study reliability.
2. Reliable with restriction | SciRAP methodological quality Score > 65 and one or several of the key criteria are “Partially Fulfilled” or there are minor deficiencies in the non-key criteria that might affect study reliability.
3. Not reliable | SciRAP methodological quality Score < 65 or one or several of the key criteria are “Not Fulfilled” or there are major deficiencies in the non-key criteria that affect study reliability.
4. Not assignable | Two or more of the key criteria are “Not Determined”
1Key criteria were SciRAP criteria for methodological quality judged as specifically critical for the reliability of the data for this KER and were determined a priori. The key criteria for this data collection are outlined in Appendix 1, 2p6ci7kafm_KER_3487_Appendix_1.pdf.

Biological plausibility:
The biological plausibility for this KER is judged to be high given the canonical biological knowledge on normal reproductive development in rodents.
In common strains of rats and mice, females have 12 and 10 pairs of nipples, respectively, while males usually do not have nipples, although in rare instances control male rats may display a retained nipple (Schwartz et al., 2021). The sexual dimorphism of the mammary tissue is regulated by the androgens testosterone and DHT, during fetal life. Testosterone is produced by the fetal testes by the steroidogenesis pathway, starting from ~GD15. The testes are the primary male sex organs and produce most of the circulating testosterone, although a minor part may be contributed by other organs such as the adrenals (Naamneh Elzenaty et al., 2022). DHT is produced from testosterone in peripheral tissues by the enzyme 5α-reductase. Both testosterone and DHT activate AR in reproductive tissues to initiate masculinisation. The programming of the tissues mainly happens within the masculinization programming window (GD16-20 in rats) (Murashima et al., 2015; Welsh et al., 2014).
The mammary glands start out the same in both sexes, developing along two milk lines in early fetal life. In males, androgens activate AR in the mammary gland mesenchymal cells, and in turn, the cells activate apoptosis of epithelial cells that otherwise would contribute to the development of nipples (Kratochwil, 1986; Schwartz et al., 2021).
Given the dependency of testosterone for regression of the nipples, either through direct AR activation or conversion to DHT, it is highly plausible that a decrease in intratesticular testosterone levels will lead to nipple retention in males.

Empirical evidence:
The empirical evidence from studies in animals for this KER is overall judged as strong.
From the data collection, 8 data sets were extracted. The data sets included different stressors causing reduced fetal intratesticular testosterone, all in rats (Table 2 and Appendix 2, 91ldxzzu4f_KER_3487_Appendix_2_clean.pdf). Of these 8 data sets, seven showed concurrent nipple retention.
Table 2 Empirical evidence for KER 3487 LOAEL: Lowest observed adverse effect level; NOAEL: No observed adverse effect level. See Appendix 2, for specifications.
Species | Stressors(s) | Effect on upstream event (circulating testosterone) | Effect on downstream event (NR) | Reference
Rat | Butyl benzyl phthalate | LOAEL 500 mg/kg bw/day | No effect NOAEL 500 mg/kg bw/day | (Hotchkiss et al., 2004)
Rat | Dibutyl phthalate | LOAEL 500 mg/kg bw/day | LOAEL 500 mg/kg bw/day | (Martino-Andrade et al., 2009)
Rat | Diethylhexyl phthalate | LOAEL 750 mg/kg bw/day | LOAEL 750 mg/kg bw/day | (Borch et al., 2004)
Rat | Diisonyl phthalate | LOAEL 600 mg/kg bw/day | LOAEL 750 mg/kg bw/day | (Boberg et al., 2011)
Rat | Linuron | LOAEL 75 mg/kg bw/day | LOAEL 75 mg/kg bw/day | (Hotchkiss et al., 2004)
Rat | Prochloraz | LOAEL 50 mg/kg bw/day | LOAEL 50 mg/kg bw/day | (Laier et al., 2006)
Rat | Prochloraz | LOAEL 30 mg/kg bw/day | LOAEL 30 mg/kg bw/day | (Vinggaard et al., 2005)
Rat | Tebuconazole | LOAEL 100 mg/kg bw/day | LOAEL 50 mg/kg bw/day | (Taxvig et al., 2007)
Dose concordance
The one study that did not find NR after fetal reduction in intratesticular testosterone levels only tested one dose of stressor, which therefore could be an indication of dose concordance (Hotchkiss et al., 2004).
Four datasets tested multiple doses of stressors. In two datasets, the LOAEL was the same for intratesticular testosterone and NR (Laier et al., 2006; Martino-Andrade et al., 2009). In the study by Martino-Andrade et al. (2009), rats were exposed in utero to DPB during gestation days (GD) 13 to 21. Fetal testicular testosterone levels were assessed at GD21, while NR was evaluated at postnatal day (PND) 13. At a dose of 500 mg/kg/day, both a reduction in fetal testicular testosterone and NR were observed. In contrast, at the lower dose of 100 mg/kg/day, only a slight, non-significant decrease in testosterone levels was reported, with no effect on NR. Additionally, the same publication noted a slight but non-significant reduction in fetal testicular testosterone levels following exposure to 150 mg/kg/day of DEHP, without any observed effects on NR (Martino-Andrade et al., 2009).
Further, one study found a lower LOAEL for NR than intratesticular testosterone (Taxvig et al., 2007) and another reported only dose (600 mg/kg bw/day), but not higher doses) significant for reduced intratesticular testosterone levels (Boberg et al., 2011). In both cases, there was a tendency for lower testosterone levels at other doses as well, and the inconsistency may therefore be due to low sample size and/or high variance in the testosterone data.
Overall, the data could suggest dose concordance for this KER, although the evidence for this is not strong.
Temporal concordance
The empirical evidence supports temporal concordance between the events.
NR is generally first observable in postnatal animals, while the reductions in intratesticular testosterone are measured early in fetal life during exposure. This was demonstrated with prochloraz-induced NR, which was observed at PND13, when intratesticular testosterone levels were reduced (Vinggaard AM et al., 2005). NR was also observed postnatally in studies, where exposure to the stressor was only during fetal life (Boberg et al., 2011; Hotchkiss AK et al., 2004; Martino-Andrade AJ et al., 2009; Taxvig C et al., 2007)
Incidence concordance
The data does not inform incidence concordance.

Uncertainties and inconsistencies:
In several of the studies supporting this KER, intratesticular testosterone was measured in ex vivo testis cultures. This means that fetal testis from animals exposed in utero were cultured for ~3 hours, and the culture media were then collected for testosterone measurement. This creates uncertainty in the exact intratesticular testosterone values. However, in these studies, intratesticular testosterone levels were also measured with largely similar outcomes from the methods. The large translatability is clear from the measurements in (Borch et al., 2004).
As discussed above, the study with negative results for NR might be an indication of dose concordance, as only one stressor dose was tested (Hotchkiss AK et al., 2004). The uncertainty in the study on diisonyl phthalate (Boberg et al., 2011) has also briefly been discussed. Exposure to the phthalate only reduced intratesticular testosterone in the dose of 600 mg/kg bw/day, but not 750 or 900 mg/kg bw/day. For these two higher doses, testosterone also tended to be lower, and lack of statistical significance may be explained by a low sample size.
The empirical evidence for this KER includes stressors with more than one known mechanism of action. In particular, the pesticides prochloraz and linuron are known to also be AR antagonists (Andersen et al., 2002; Lambright et al., 2000), and for these studies, it can therefore not be excluded whether the observed effect on NR is due to the chemicals lowering intratesticular testosterone levels or due to direct antagonism of the AR or a mixture of effects.

Known modulating factors:
Modulating Factor (MF) | MF Specification | Effect(s) on the KER | Reference(s)
Rat strain | | Long-Evans Hooded rats are less sensitive to NR than Sprague-Dawley rats | (Wolf et al., 1999; You et al., 1998)

Quantitative understanding:
The quantitative understanding of this KER is classified as low.

Response-response relationship:
There are no direct models for reductions in intratesticular testosterone levels and NR. A model for the phthalates has been developed, showing an induction of NR when ex vivo testosterone production is reduced to ~40% of control males. After this point, the number of nipples per male increases significantly as testosterone levels decrease. Other chemicals than phthalates have not been tested on this model, and it therefore does not inform of a direct relationship between intratesticular testosterone and NR (Gray et al., 2024).

Time scale:
The time scale of this KER is weeks. In rodents, the mammary glands start developing in both sexes during fetal life. However, once the testes start producing testosterone (~GD15 in rats), the androgen hormones block the further development of the nipple anlagen in males. While the programming of the tissue happens during fetal development, the development of the nipples is not finished until after birth. In females and males with retained nipples, the nipples do not appear until after birth and are optimally assessed at PND12-14, when they have emerged, but the pups have not yet developed thick fur (Schwartz et al., 2021; Welsh et al., 2014).

Feedback loops:
There are no known feedback/feedforward loops for this KER.

Taxonomic applicability:
Taxonomic applicability
NR is observed in male mice and rats. Male rodents (mostly investigated in laboratory rats and mice) do not have nipples, a feature that is androgen-dependent in these species with fetal androgen action impeding development of nipple anlagen. The empirical evidence supports the applicability to rats, and the KER is considered equally applicable to mice based on the biological knowledge of nipple development in this species. The KER is not directly applicable to humans, as both males and females have two nipples, and there is no known effect of androgens on their development (Schwartz et al., 2021). However, NR is a clear readout of reduced androgen action and fetal masculinization during development, which is relevant to humans and mammals in general (Schwartz et al., 2021). It is included as a mandatory endpoint in several rodent OECD Test Guidelines (OECD, 2025a, 2025b, 2025c) and considered an adverse outcome applicable to the setting of Points of Departure for use in human health risk assessment (OECD, 2013).
Sex applicability
This KER is only applicable to males, as the testes are male sex organs. Moreover, females usually have the maximum number of nipples (12 in rats, 10 in mice) (Schwartz et al., 2021)
Life stage applicability
The testes start producing testosterone in fetal life, around gestational day (GD) 15 in rats. Programming by androgens of the peripheral reproductive tissues, including the nipple anlagen, mainly occurs within the masculinization programming window, GD16-20 in rats. Morphological development of the mammary glands also starts in fetal life in both sexes, and upon programming by androgens, the mammary glands of males regress, causing a blockade of nipple formation (Kratochwil, 1986; Watson & Khaled, 2008). Nipples in females and retained nipples in males can first be observed postnatally, ideally at postnatal day (PND) 12-14 in rats (Schwartz et al., 2021).

References:
Andersen, H. R., Vinggaard, A. M., Rasmussen, T. H., Gjermandsen, I. M., & Bonefeld-Jørgensen, E. C. (2002). Effects of currently used pesticides in assays for estrogenicity, androgenicity, and aromatase activity in vitro. Toxicology and Applied Pharmacology, 179(1), 1–12. https://doi.org/10.1006/taap.2001.9347
Boberg, J., Christiansen, S., Axelstad, M., Kledal, T. S., Vinggaard, A. M., Dalgaard, M., Nellemann, C., & Hass, U. (2011). Reproductive and behavioral effects of diisononyl phthalate (DINP) in perinatally exposed rats. REPRODUCTIVE TOXICOLOGY, 31(2), 200–209. https://doi.org/10.1016/j.reprotox.2010.11.001
Borch J, Ladefoged O, Hass U, & Vinggaard AM. (2004). Steroidogenesis in fetal male rats is reduced by DEHP and DINP, but endocrine effects of DEHP are not modulated by DEHA in fetal, prepubertal and adult male rats. Reproductive Toxicology (Elmsford, N.Y.), 18(1), 53–61. https://doi.org/10.1016/j.reprotox.2003.10.011
Gray L E Jr, Lambright CS, Evans N, Ford J, & Conley JM. (2024). Using targeted fetal rat testis genomic and endocrine alterations to predict the effects of a phthalate mixture on the male reproductive tract. Current Research in Toxicology, 7, 100180. https://doi.org/10.1016/j.crtox.2024.100180
Holmer, M. L., Zilliacus, J., Draskau, M. K., Hlisníková, H., Beronius, A., & Svingen, T. (2024). Methodology for developing data-rich Key Event Relationships for Adverse Outcome Pathways exemplified by linking decreased androgen receptor activity with decreased anogenital distance. Reproductive Toxicology, 128, 108662. https://doi.org/10.1016/j.reprotox.2024.108662
Hotchkiss AK, Parks-Saldutti LG, Ostby JS, Lambright C, Furr J, Vandenbergh JG, & Gray LE Jr. (2004). A mixture of the “antiandrogens” linuron and butyl benzyl phthalate alters sexual differentiation of the male rat in a cumulative fashion. Biology of Reproduction, 71(6), 1852–1861. https://doi.org/10.1095/biolreprod.104.031674
Kratochwil, K. (1986). Tissue Combination and Organ Culture Studies in the Development of the Embryonic Mammary Gland. In R. B. L. Gwatkin (Ed.), Manipulation of Mammalian Development (pp. 315–333). Springer US. https://doi.org/10.1007/978-1-4613-2143-9_11
Laier P, Metzdorff SB, Borch J, Hagen ML, Hass U, Christiansen S, Axelstad M, Kledal T, Dalgaard M, McKinnell C, Brokken LJ, & Vinggaard AM. (2006). Mechanisms of action underlying the antiandrogenic effects of the fungicide prochloraz. Toxicology and Applied Pharmacology, 213(2), 160–171. https://doi.org/10.1016/j.taap.2005.10.013
Lambright, C., Ostby, J., Bobseine, K., Wilson, V., Hotchkiss, A. K., Mann, P. C., & Gray, L. E. J. (2000). Cellular and molecular mechanisms of action of linuron: An antiandrogenic herbicide that produces reproductive malformations in male rats. Toxicological Sciences : An Official Journal of the Society of Toxicology, 56(2), 389–399. https://doi.org/10.1093/toxsci/56.2.389
Martino-Andrade AJ, Morais RN, Botelho GG, Muller G, Grande SW, Carpentieri GB, Leão GM, & Dalsenter PR. (2009). Coadministration of active phthalates results in disruption of foetal testicular function in rats. International Journal of Andrology, 32(6), 704–712. https://doi.org/10.1111/j.1365-2605.2008.00939.x
Murashima, A., Kishigami, S., Thomson, A., & Yamada, G. (2015). Androgens and mammalian male reproductive tract development. Biochimica et Biophysica Acta (BBA) - Gene Regulatory Mechanisms, 1849(2), 163–170. https://doi.org/10.1016/j.bbagrm.2014.05.020
Naamneh Elzenaty, R., Du Toit, T., & Flück, C. E. (2022). Basics of androgen synthesis and action. Best Practice & Research Clinical Endocrinology & Metabolism, 36(4), 101665. https://doi.org/10.1016/j.beem.2022.101665
OECD (2013), Guidance Document Supporting OECD Test Guideline 443 on the Extended One-Generational Reproductive Toxicity Test, OECD Series on Testing and Assessment, No. 151, OECD Publishing, Paris, ENV/JM/MONO(2013)10
OECD (2025a), Test No. 443: Extended One-Generation Reproductive Toxicity Study, OECD Guidelines for the Testing of Chemicals, Section 4, OECD Publishing, Paris, https://doi.org/10.1787/9789264185371-en.
OECD (2025a), Test No. 421: Reproduction/Developmental Toxicity Screening Test, OECD Guidelines for the Testing of Chemicals, Section 4, OECD Publishing, Paris, https://doi.org/10.1787/9789264264380-en.
OECD (2025c), Test No. 422: Combined Repeated Dose Toxicity Study with the Reproduction/Developmental Toxicity Screening Test, OECD Guidelines for the Testing of Chemicals, Section 4, OECD Publishing, Paris, https://doi.org/10.1787/9789264264403-en.
Schwartz CL, Christiansen S, Hass U, Ramhøj L, Axelstad M, Löbl NM, & Svingen T. (2021). On the Use and Interpretation of Areola/Nipple Retention as a Biomarker for Anti-androgenic Effects in Rat Toxicity Studies. Frontiers in Toxicology, 3, 730752. https://doi.org/10.3389/ftox.2021.730752
Taxvig C, Hass U, Axelstad M, Dalgaard M, Boberg J, Andersen HR, & Vinggaard AM. (2007). Endocrine-disrupting activities in vivo of the fungicides tebuconazole and epoxiconazole. Toxicological Sciences : An Official Journal of the Society of Toxicology, 100(2), 464–473. https://doi.org/10.1093/toxsci/kfm227
Vinggaard AM, Christiansen S, Laier P, Poulsen ME, Breinholt V, Jarfelt K, Jacobsen H, Dalgaard M, Nellemann C, & Hass U. (2005). Perinatal exposure to the fungicide prochloraz feminizes the male rat offspring. Toxicological Sciences : An Official Journal of the Society of Toxicology, 85(2), 886–897. https://doi.org/doi.org/10.1093/toxsci/kfi150
Watson, C. J., & Khaled, W. T. (2008). Mammary development in the embryo and adult: A journey of morphogenesis and commitment. Development, 135(6), 995–1003. https://doi.org/10.1242/dev.005439
Welsh M, Suzuki H, & Yamada G. (2014). The masculinization programming window. Endocrine Development, 27, 17–27. https://doi.org/10.1159/000363609
Wolf C Jr, Lambright C, Mann P, Price M, Cooper RL, Ostby J, & Gray LE Jr. (1999). Administration of potentially antiandrogenic pesticides (procymidone, linuron, iprodione, chlozolinate, p,p’-DDE, and ketoconazole) and toxic substances (dibutyl- and diethylhexyl phthalate, PCB 169, and ethane dimethane sulphonate) during sexual differentiation produces diverse profiles of reproductive malformations in the male rat. Toxicology and Industrial Health, 15(1), 94–118. https://doi.org/10.1177/074823379901500109
You L, Casanova M, Archibeque-Engle S, Sar M, Fan LQ, & Heck HA. (1998). Impaired male sexual development in perinatal Sprague-Dawley and Long-Evans hooded rats exposed in utero and lactationally to p,p’-DDE. Toxicological Sciences : An Official Journal of the Society of Toxicology, 45(2), 162–173. https://doi.org/10.1093/toxsci/45.2.162